7,8-dihydroneopterin triphosphate biosynthesis in Salmonella enteritidis PT4 (strain P125109)

Class: Cofactor biosynthesis

Sub-pathway: 7,8-dihydroneopterin triphosphate from GTP
Step 1 of 1: GTP cyclohydrolase 1, gene folE (SEN2186), UniProt B5R163, EC 3.5.4.16
  GTP + H2O = 7,8-dihydroneopterin 3'-triphosphate + formate + H(+) [RHEA:17473]
  Evidence for the pathway: by sequence model
